Source: MetaCyc pathway diagram

Processes:
1. GGPP => (-)-ent-copalyl diphosphate
   catalysed by: ent-kaurene synthase; ent-copalyl diphosphate synthase; CPS [chloroplast]
2. (-)-ent-copalyl diphosphate => ent-kaurene + diphosphate
   catalysed by: ent-kaurene synthase B; AtKS [chloroplast]
3. ent-kaurene + O2 + NADPH + H+ => NADP+ + H2O + ent-kaurenol
   catalysed by: ent-kaurene oxidase; GA3 [chloroplast]; PsKO1
4. H+ + O2 + ent-kaurenol + NADPH => NADP+ + 2 H2O + ent-kaurenal
   catalysed by: ent-kaurene oxidase; PsKO1; GA3 [chloroplast]
5. O2 + ent-kaurenal + NADPH => ent-kaur-16-en-19-oate + H2O + NADP+
   catalysed by: GA3 [chloroplast]; ent-kaurene oxidase; PsKO1
6. NADPH + ent-kaur-16-en-19-oate + O2 + H+ => H2O + NADP+ + ent-7α-hydroxykaur-16-en-19-oate
   catalysed by: ent-kaurenoate oxidase; gibberellin 3β-hydroxylase / ent-kaurenoate oxidase; PsKAO1; AtKAO1; AtKAO2
7. ent-7α-hydroxykaur-16-en-19-oate + H+ + NADPH + O2 => NADP+ + 2 H2O + gibberellin A12-aldehyde
   catalysed by: gibberellin 3β-hydroxylase / ent-kaurenoate oxidase; PsKAO1; AtKAO1; ent-kaurenoate oxidase; AtKAO2
8. O2 + gibberellin A12-aldehyde + NADPH => gibberellin A12 + H2O + NADP+
   catalysed by: PsKAO1; gibberellin 3β-hydroxylase / ent-kaurenoate oxidase; AtKAO1; ent-kaurenoate oxidase; AtKAO2
9. gibberellin A12 + O2 + 2-oxoglutarate => gibberellin A53 + CO2 + succinate
   catalysed by: gibberellin C13 oxidase
10. O2 + gibberellin A53 + 2-oxoglutarate => succinate + CO2 + gibberellin44 (open lactone form)
   catalysed by: gibberellin 20-oxidase; GA20OX
11. O2 + 2-oxoglutarate + gibberellin44 (open lactone form) => succinate + gibberellin A19 + H2O + CO2
   catalysed by: gibberellin 20-oxidase; GA20OX
12. O2 + 2-oxoglutarate + gibberellin A19 => gibberellin A20 + H+ + 2 CO2 + succinate
   catalysed by: gibberellin 20-oxidase; GA20OX
13. A(H2) + O2 + gibberellin A20 => 2 H2O + gibberellin A5 + A
   catalysed by: gibberellin 3-oxidase (multifunctional); gibberellin 2β,3β-hydroxylase
14. 2-oxoglutarate + gibberellin A5 + O2 => gibberellin A6 + CO2 + succinate
   catalysed by: gibberellin 3-oxidase (multifunctional)
15. O2 + gibberellin A5 + 2-oxoglutarate => succinate + CO2 + gibberellin A3
   catalysed by: gibberellin 3-oxidase (multifunctional); gibberellin 2β,3β-hydroxylase
16. 2-oxoglutarate + gibberellin A20 + O2 => succinate + CO2 + gibberellin A1
   catalysed by: gibberellin 3-oxidase (multifunctional); gibberellin 3-oxidase; GA3OX; gibberellin 2β,3β-hydroxylase
17. 2-oxoglutarate + gibberellin A12 + O2 => CO2 + succinate + GA15
   catalysed by: GA20OX; gibberellin 20-oxidase
18. GA15 + O2 + 2-oxoglutarate => H2O + succinate + CO2 + gibberellin A24
   catalysed by: gibberellin 20-oxidase; GA20OX
19. O2 + 2-oxoglutarate + gibberellin A24 => gibberellin A9 + succinate + 2 CO2 + H+
   catalysed by: gibberellin 20-oxidase; GA20OX
20. 2-oxoglutarate + gibberellin A9 + O2 => succinate + gibberellin A4 + CO2
   catalysed by: gibberellin 3-oxidase (multifunctional); gibberellin 3-oxidase; gibberellin 2β,3β-hydroxylase; GA3OX
21. gibberellin A19 + O2 + 2-oxoglutarate => gibberellin A17 + CO2 + succinate + H+
   catalysed by: gibberellin 20-oxidase
22. gibberellin A24 + 2-oxoglutarate + O2 => H+ + CO2 + succinate + gibberellin A25
   catalysed by: gibberellin 20-oxidase
23. O2 + gibberellin A25 + 2-oxoglutarate => gibberellin A13 + CO2 + succinate
   catalysed by: gibberellin 2β,3β-hydroxylase
24. O2 + gibberellin A12 + 2-oxoglutarate => gibberellin A14 + CO2 + succinate
   catalysed by: gibberellin 2β,3β-hydroxylase
25. O2 + 2-oxoglutarate + gibberellin A14 => gibberellin A37 + CO2 + succinate
   catalysed by: gibberellin 20-oxidase
26. 2-oxoglutarate + O2 + GA15 => CO2 + succinate + gibberellin A37
   catalysed by: gibberellin 2β,3β-hydroxylase (needs or is activated by Fe2+, L-ascorbate); GA3OX
27. gibberellin A37 + 2-oxoglutarate + O2 => H2O + gibberellin A36 + CO2 + succinate
   catalysed by: gibberellin 20-oxidase
28. 2-oxoglutarate + gibberellin A24 + O2 => CO2 + succinate + gibberellin A36
   catalysed by: gibberellin 2β,3β-hydroxylase; GA3OX
29. 2-oxoglutarate + gibberellin A36 + NADP+ + O2 => 2 CO2 + succinate + NADPH + gibberellin A4
   catalysed by: gibberellin 20-oxidase
30. gibberellin44 (open lactone form) + O2 + 2-oxoglutarate + H+ => CO2 + succinate + gibberellin A38 + H2O
   catalysed by: GA3OX; gibberellin 3-oxidase (multifunctional); gibberellin 2β,3β-hydroxylase

Pathway name: superpathway of gibberellin biosynthesis

Identifier: PWY-5052
